Anthracyclines
Homo sapiens, Comparative Toxicogenomics Database, MeSH D018943

Anthracyclines results in decreased expression of protein:
- EDN1 (PMID 12193102)

Interactions in context:
- EFEMP1 protein affects the susceptibility to Anthracyclines (PMID 19115204)
- RARG gene SNP results in increased susceptibility to Anthracyclines (PMID 26237429)
